MNXR142635: R group artificial flux

Reaction: 8 (7Z,10Z,13Z,16Z)-docosatetraenoyl-CoA [side 1] + 16 FADH2 [side 2] + 16 NADPH [side 2] = 16 FAD [side 2] + 11 R group 2 Coenzyme A homo sapiens [side 1] + 16 NADP(+) [side 2]
Not balanced or not checked. Transport between compartments.
Compounds:
- (7Z,10Z,13Z,16Z)-docosatetraenoyl-CoA (MNXM1104760; chebi:73856), C43H66N7O17P3S, charge -4, SMILES CCCCC/C=C\C/C=C\C/C=C\C/C=C\CCCCCC(=O)SCCNC(=O)CCNC(=O)[C@H](O)C(C)(C)COP(=O)([O-])OP(=O)([O-])OC[C@H]1O[C@@H](N2C=NC3=C2N=CN=C3N)[C@H](O)[C@@H]1OP(=O)([O-])[O-]
- FADH2 (MNXM1105762; chebi:58307), C27H33N9O15P2, charge -2, SMILES CC1=CC2=C(C=C1C)N(C[C@H](O)[C@H](O)[C@H](O)COP(=O)([O-])OP(=O)([O-])OC[C@H]1O[C@@H](N3C=NC4=C3N=CN=C4N)[C@H](O)[C@@H]1O)C1=C(N2)C(=O)NC(=O)N1
- NADPH (MNXM738702; chebi:57783), C21H26N7O17P3, charge -4, SMILES NC(=O)C1=CN([C@@H]2O[C@H](COP(=O)([O-])OP(=O)([O-])OC[C@H]3O[C@@H](N4C=NC5=C4N=CN=C5N)[C@H](OP(=O)([O-])[O-])[C@@H]3O)[C@@H](O)[C@H]2O)C=CC1
- FAD (MNXM1364149; chebi:57692), C27H33N9O15P2, charge 0, SMILES CC1=CC2=C(C=C1C)N(C[C@H](O)[C@H](O)[C@H](O)COP(=O)(O)OP(=O)(O)OC[C@H]1O[C@@H](N3C=NC4=C3N=CN=C4N)[C@H](O)[C@@H]1O)C1=NC(=O)NC(=O)C1=N2
- R group 2 Coenzyme A homo sapiens (MNXM2278; biggM:R2coa_hs), C22H31N7O17P3S*, charge -4, SMILES [*]C(=O)SCCNC(=O)CCNC(=O)[C@H](O)C(C)(C)COP(=O)([O-])OP(=O)([O-])OC[C@H]1O[C@@H](N2C=NC3=C2N=CN=C3N)[C@H](O)[C@@H]1OP(=O)([O-])[O-]
- NADP(+) (MNXM5; chebi:58349), C21H25N7O17P3, charge -3, SMILES NC(=O)C1=CC=C[N+]([C@@H]2O[C@H](COP(=O)([O-])OP(=O)([O-])OC[C@H]3O[C@@H](N4C=NC5=C4N=CN=C5N)[C@H](OP(=O)([O-])[O-])[C@@H]3O)[C@@H](O)[C@H]2O)=C1

The same reaction in each source database:
- BiGG ARTFR209 (R group artificial flux): 2 Flavin adenine dinucleotide oxidized [mitochondrion] + 2 Nicotinamide adenine dinucleotide phosphate [mitochondrion] + 1.375 R group 2 Coenzyme A homo sapiens [cytosol] = 2 Flavin adenine dinucleotide reduced [mitochondrion] + 2 H+ [mitochondrion] + 2 Nicotinamide adenine dinucleotide phosphate - reduced [mitochondrion] + Adrenyl coenzyme A [cytosol]
